One subsystem of iJN678, a genome-scale metabolic model of Synechocystis sp. PCC 6803: 14 reactions and 11 genes.

- H+ + Homogentisate + Phytyl diphosphate → 2-Methyl-6-phytylquinol + CO2 + Diphosphate in the cytosol. Homogenitisate phytyltransferase (EC 2.5.1.115), encoded by slr1736.
- 2-Methyl-6-phytylquinol + S-Adenosyl-L-methionine ⇌ 2,3-Dimethyl-5-phytylquinol + S-Adenosyl-L-homocysteine + H+ in the cytosol. 2-methyl-6-phytylbenzoquinone methyltransferase (EC 2.1.1.295), encoded by sll0418.
- 2,3-Dimethyl-5-phytylquinol ⇌ Gamma-Tocopherol in the cytosol. Tocopherol cyclase (g) (EC 5.5.1.24), encoded by slr1737.
- S-Adenosyl-L-methionine + Gamma-Tocopherol ⇌ S-Adenosyl-L-homocysteine + Alpha-Tocopherol + H+ in the cytosol. Tocopherol O-methyltransferase (EC 2.1.1.95), encoded by erg6.
- S-Adenosyl-L-methionine + Delta-Tocopherol ⇌ S-Adenosyl-L-homocysteine + Beta-Tocopherol + H+ in the cytosol. Tocopherol O-methyltransferase(2) (EC 2.1.1.95), encoded by erg6.
- 2-Methyl-6-phytylquinol → Delta-Tocopherol in the cytosol. Tocopherol cyclase (d) (EC 5.5.1.24), encoded by slr1737.
- Chorismate ⇌ Isochorismate in the cytosol. Isochorismate synthase (EC 5.4.4.2), encoded by entC.
- Isochorismate + Succinate semialdehyde-thiamin diphosphate anion → 2-Succinyl-6-hydroxy-2,4-cyclohexadiene-1-carboxylate + Pyruvate + Thiamine diphosphate in the cytosol. 2-succinyl-6-hydroxy-2,4-cyclohexadiene 1-carboxylate synthase, encoded by menD.
- 2-Succinyl-6-hydroxy-2,4-cyclohexadiene-1-carboxylate → H2O + O-Succinylbenzoate in the cytosol. O-succinylbenzoate-CoA synthase (EC 4.2.1.113), encoded by sll0409.
- ATP + Coenzyme A + O-Succinylbenzoate → AMP + Diphosphate + O-Succinylbenzoyl-CoA in the cytosol. O-succinylbenzoate-CoA ligase (EC 6.2.1.26), encoded by menE.
- O-Succinylbenzoyl-CoA → Coenzyme A + 1,4-Dihydroxy-2-naphthoate in the cytosol. Naphthoate synthase (EC 4.1.3.36), encoded by menB.
- 1,4-Dihydroxy-2-naphthoate + 2 Oxidized ferredoxin + Phytyl diphosphate → CO2 + Demethylphylloquinone + 2 Reduced ferredoxin + H+ + Diphosphate in the cytosol. 1,4-dihydroxy-2-naphthoate phytyltransferase, encoded by menA.
- S-Adenosyl-L-methionine + Demethylphylloquinone → S-Adenosyl-L-homocysteine + H+ + Phylloquinone in the cytosol. Demethylphylloquinone methyltransferase (EC 2.1.1.163), encoded by gerCb.
- 2-Oxoglutarate + H+ + Thiamine diphosphate → CO2 + Succinate semialdehyde-thiamin diphosphate anion in the cytosol. 2-oxoglutarate decarboxylase (EC 4.1.1.71), encoded by menD.

Subsystem: Ubiquinone and other pterpenoids biosynthesis